Kinetic measurements of one enzymatic reaction
Homo sapiens: aldehyde reductase (EC 1.1.1.21).
  - forward direction; rate law Sequential ordered Bi Bi; recombinant; pH 7, 25 °C; concentration(NADPH) 0.0001 M, kcat/Km(p-Nitrobenzaldehyde) 8.833e+05 M^-1 s^-1, kcat 2.667 s^-1, Km(p-Nitrobenzaldehyde) 3e-06 M

Reaction: NADPH + p-Nitrobenzaldehyde <-> NADP+ + p-Nitrobenzyl alcohol (SABIO-RK)